Curated model of A. baumannii AYE (BioModels MODEL2406250007): Lipopolysaccharide biosynthesis
Organism: Acinetobacter baumannii AYE
13 reactions and 13 genes.

reaction | equation | compartment | EC | gene rule | PMID
Arabinose-5-phosphate isomerase | D-Ribulose 5-phosphate ⇌ D-Arabinose 5-phosphate | cytosol | 5.3.1.13 | ABAYE_RS12520 | -
3-deoxy -D-manno-octulosonic -acid 8-phosphate synthase | D-Arabinose 5-phosphate + H2O + Phosphoenolpyruvate → 3-Deoxy-D-manno-octulosonate 8-phosphate + Phosphate | cytosol | 2.5.1.55 | ABAYE_RS08665 | -
3-deoxy-manno-octulosonate-8-phosphatase | H2O + 3-Deoxy-D-manno-octulosonate 8-phosphate → 3-Deoxy-D-manno-2-octulosonate + Phosphate | cytosol | 3.1.3.45 | ABAYE_RS12515 | -
3-deoxy-manno-octulosonate cytidylyltransferase | CTP + 3-Deoxy-D-manno-2-octulosonate → CMP-3-deoxy-D-manno-octulosonate + Diphosphate | cytosol | 2.7.7.38 | ABAYE_RS10605 | -
3-deoxy-D-manno-octulosonic acid transferase | CMP-3-deoxy-D-manno-octulosonate + 2,3,2'3'-Tetrakis(beta-hydroxymyristoyl)-D-glucosaminyl-1,6-beta-D-glucosamine 1,4'-bisphosphate → CMP + H+ + KDO-lipid IV(A) | cytosol | 2.4.99.12 | ABAYE_RS01395 | -
3-deoxy-D-manno-octulosonic acid transferase | CMP-3-deoxy-D-manno-octulosonate + KDO-lipid IV(A) → CMP + H+ + KDO(2)-lipid IV(A) | cytosol | 2.4.99.13 | ABAYE_RS01395 | -
UNGSA1 | Tetradecanoyl-ACP + UDP-N-acetyl-D-glucosamine → Acyl carrier protein + UDP-3-O-(3-hydroxytetradecanoyl)-N-acetylglucosamine | cytosol | - | ABAYE_RS08275 | -
UDP-3-O-acetylglucosamine deacetylase | H2O + UDP-3-O-(3-hydroxytetradecanoyl)-N-acetylglucosamine → Acetate + UDP-3-O-(3-hydroxytetradecanoyl)-D-glucosamine | cytosol | 3.5.1.108 | ABAYE_RS01305 | -
UNGSA2 | Tetradecanoyl-ACP + UDP-3-O-(3-hydroxytetradecanoyl)-D-glucosamine → Acyl carrier protein + H+ + UDP-2,3-bis(3-hydroxytetradecanoyl)glucosamine | cytosol | - | ABAYE_RS08265 | -
Lipid A disaccaride synthase | 2,3-Bis(3-hydroxytetradecanoyl)-beta-D-glucosaminyl 1-phosphate + UDP-2,3-bis(3-hydroxytetradecanoyl)glucosamine → H+ + Lipid A Disaccharide + UDP | cytosol | 2.4.1.182 | ABAYE_RS10145 | -
Tetraacyldisaccharide 4'kinase | ATP + Lipid A Disaccharide → ADP + H+ + 2,3,2'3'-Tetrakis(beta-hydroxymyristoyl)-D-glucosaminyl-1,6-beta-D-glucosamine 1,4'-bisphosphate | cytosol | 2.7.1.130 | ABAYE_RS10610 | -
UDDH23 | H2O + UDP-2,3-bis(3-hydroxytetradecanoyl)glucosamine → H+ + 2,3-Bis(3-hydroxytetradecanoyl)-beta-D-glucosaminyl 1-phosphate + UMP | cytosol | - | ABAYE_RS07650 | -
LAULKD | KDO2-(lauroyl)-lipid4 + Tetradecanoyl-ACP → Acyl carrier protein + KDO(2)-lipid IV(A) | cytosol | - | ABAYE_RS04940 or ABAYE_RS16620 | -